OR5AR1 (Homo sapiens): relations recorded in Comparative Toxicogenomics Database

OR5AR1 is affected by Resveratrol [PMID 23557933]; aflatoxin B1 [PMID 27153756]; copper(II) oxide [PMID 25470785]; copper(II) sulfate [PMID 19549813]; valproic acid [PMID 29154799].